Bordbar2011_TissueSpecific-Adipocyte_MetabolicNetwork (BioModels MODEL1111070000): Valine, Leucine, and Isoleucine Metabolism
Organism: Homo sapiens
5 reactions and 5 genes.

- 2-Methyl-3-acetoacetyl-CoA + CoA <-> Acetyl-CoA + Propanoyl-CoA (C3:0CoA) in the mitochondrion. acetyl-CoA C-acetyltransferase, mitochondrial, encoded by NM_000019.2.
- trans-2-Methylbut-2-enoyl-CoA + H2O <-> (S)-3-Hydroxy-2-methylbutyryl-CoA in the mitochondrion. enoyl-CoA hydratase, mitochondrial (EC 4.2.1.17, 4.2.1.74), encoded by (NM_000182.3 and NM_000183.1) or NM_004092.2.
- 2-Oxoglutarate + L-Isoleucine <-> (S)-3-Methyl-2-oxopentanoate + L-Glutamate in the mitochondrion. isoleucine transaminase, mitochondrial (EC 2.6.1.42), encoded by NM_001190.2.
- 2-Oxoglutarate + L-Leucine <-> 4-Methyl-2-oxopentanoate + L-Glutamate in the mitochondrion. leucine transaminase, mitochondrial (EC 2.6.1.42, 2.6.1.6, 2.6.1.67), encoded by NM_001190.2.
- 2-Oxoglutarate + L-Valine <-> 3-Methyl-2-oxobutanoate + L-Glutamate in the mitochondrion. valine transaminase, mitochondrial, encoded by NM_001190.2.